MNXR120345: reaction in the MetaNetX namespace

Reaction: 20-hydroxy-fusarin (MNXM147751) = carboxy-fusarin C (MNXM148124)
Not balanced or not checked.
Compounds:
- 20-hydroxy-fusarin (MNXM147751; metacycM:CPD-18056), C22H29NO6, charge 0, SMILES C/C=C(\C=C(C)\C=C(C)\C=C\C=C(/C)C(=O)[C@]12O[C@H]1[C@@](O)(CCO)NC2=O)CO
- carboxy-fusarin C (MNXM148124; metacycM:CPD-18055), C22H26NO7, charge -1, SMILES C/C=C(\C=C(C)\C=C(C)\C=C\C=C(/C)C(=O)[C@]12O[C@H]1[C@@](O)(CCO)NC2=O)C(=O)[O-]

The same reaction in each source database:
- MetaCyc RXN-16743: 20-hydroxy-fusarin => carboxy-fusarin C
- ModelSEED rxn42129: 20-hydroxy-fusarin = carboxy-fusarin C
